# PdxQ2 regulon

Organism: Zymomonas mobilis subsp. mobilis ZM4
Source: RegPrecise 3
Regulator type: Transcription factor
Size: 2 genes in 2 operons
Method: comparative genomics reconstruction; positions are relative to the first gene's start codon

Regulated operons:
- pdxQ2. Site: TATAGTGTCAC-(0)-ATTACACTTTT at -35 (score 9). Genes: pdxQ2 (ZMO1944): Transcriptional regulator, GntR/MocR family.
- phzF. Site: AAAAGTGTAAT-(0)-GTGACACTATA at -86 (score 9). Genes: phzF (ZMO1945): Phenazine biosynthesis protein PhzF.

Biological process: Pyridoxine/pyridoxal homeostasis; Metabolite transport
Effector: Pyridoxal-5-phosphate
Regulator family: GntR/MocR
Regulator locus tag: ZMO1944
Regulog: PdxQ2 - Sphingomonadales
